Organism: Homo sapiens
Source: PhosphoSitePlus regulatory sites

Modified sites with a known effect (8):
- Y19 phosphorylation: GNNDCRIyVGNLPPD | domain RRM_1 | function: intracellular localization | process: cell cycle regulation; carcinogenesis, induced; cell growth, induced | note: promotes cell proliferation, enhance cell cycle progression | PMID 30320932
- R93 monomethylation: VEFPRSGrGTGRGGG | function: intracellular localization | process: RNA splicing, induced; RNA stability, inhibited; translation, induced | note: prevents SF2 nuclear import and splicing of target genes, and translation is increased in the cytoplasm | PMID 20308322
- R97 monomethylation: RSGRGTGrGGGGGGG | function: intracellular localization | process: RNA splicing, induced; RNA stability, inhibited; translation, induced | note: prevents SF2 nuclear import and splicing of target genes, and translation is increased in the cytoplasm | PMID 20308322
- R109 monomethylation: GGGGGAPrGRYGPPS | function: intracellular localization | process: RNA splicing, induced; RNA stability, inhibited; translation, induced | note: prevents SF2 nuclear import and splicing of target genes, and translation is increased in the cytoplasm | PMID 20308322
- S119 phosphorylation: YGPPSRRsENRVVVS | function: molecular association, regulation; activity, inhibited | process: RNA splicing, inhibited | other binding: RNA (induced) | PMID 22393468
- S133 phosphorylation: SGLPPSGsWQDLKDH | domain RRM_1 | function: molecular association, regulation | process: carcinogenesis, inhibited; RNA splicing, inhibited | other binding: RNA (disrupted) | PMID 32453427; 36417875
- S207 phosphorylation: PSYGRSRsRSRSRSR | function: protein conformation | note: RS domain adopts an extended conformation | PMID 24449914
- S209 phosphorylation: YGRSRSRsRSRSRSR | function: protein conformation | note: RS domain adopts an extended conformation | PMID 24449914

Protein: SRSF1 (serine and arginine rich splicing factor 1)
Protein type: RNA splicing; RNA-binding; Spliceosome
UniProt: Q07955
